Reaction: UDPglucuronate + 5beta-Tetrahydrocortisone <-> UDP + 5beta-Tetrahydrocortisone beta-D-glucuronide (SABIO-RK)
MetaNetX Reaction: MNXR130611

Homo sapiens: glucuronosyltransferase (EC 2.4.1.17), UGT2B7 (P16662). Source: Human uridine diphosphate-glucuronosyltransferase UGT2B7 conjugates mineralocorticoid and glucocorticoid metabolites (PMID 12746330).
  UDPglucuronate + 5beta-Tetrahydrocortisone => 5beta-Tetrahydrocortisone beta-D-glucuronide + UDP; rate law Michaelis-Menten; recombinant; pH 7.5, 37 °C; Km(5beta-Tetrahydrocortisone) 6.457e-05 ± 3.67e-06 M, concentration(UDPglucuronate) 0.0005 M, concentration(5beta-Tetrahydrocortisone) 1e-07 to 0.0005 M, Vmax/Km(5beta-Tetrahydrocortisone) 4.5e-05 ± 5e-07 l g^-1 s^-1, Vmax 2.958e-09 ± 2.033e-10 mol s^-1 g^-1
  UDPglucuronate + 5beta-Tetrahydrocortisone => 5beta-Tetrahydrocortisone beta-D-glucuronide + UDP; rate law Michaelis-Menten; recombinant; pH 7.5, 37 °C; concentration(5beta-Tetrahydrocortisone) 1e-07 to 0.0005 M, concentration(UDPglucuronate) 0.0005 M, Km(5beta-Tetrahydrocortisone) 6.468e-05 ± 8.3e-06 M, Vmax 4.883e-10 ± 6.667e-11 mol s^-1 g^-1, Vmax/Km(5beta-Tetrahydrocortisone) 6.667e-06 ± 8.333e-07 l g^-1 s^-1
Macaca fascicularis: glucuronosyltransferase (EC 2.4.1.17), UGT2B30 (Q8WN97). Source: Human uridine diphosphate-glucuronosyltransferase UGT2B7 conjugates mineralocorticoid and glucocorticoid metabolites (PMID 12746330).
  5beta-Tetrahydrocortisone + UDPglucuronate => UDP + 5beta-Tetrahydrocortisone beta-D-glucuronide; rate law Michaelis-Menten; recombinant; pH 7.5, 37 °C; concentration(UDPglucuronate) 0.0005 M, Km(5beta-Tetrahydrocortisone) 7e-06 ± 3e-06 M, concentration(5beta-Tetrahydrocortisone) 1e-07 to 0.0005 M, Vmax/Km(5beta-Tetrahydrocortisone) 0.000125 ± 2.167e-05 l g^-1 s^-1, Vmax 8.817e-10 ± 1.983e-10 mol s^-1 g^-1